Reactions of a pathway with the enzymes measured for them
1. NAD+ + Dihydrolipoamide <-> NADH + H+ + Lipoamide
   dihydrolipoyl dehydrogenase (EC 1.8.1.4): Enterococcus faecalis lpdA (Q835M1); Escherichia coli lpdA (P0A9P0); Halobacterium volcanii lpdA (Q04829); Homo sapiens DLD (P09622); Pelobacter carbinolicus acoL (Q3A7N7); Pisum sativum LPD (P31023); Rattus norvegicus Dld (Q6P6R2)
   leghemoglobin reductase (EC 1.6.2.6): Glycine max O81413
   cofactors: K+
2. Dihydrolipoamide + Succinyl-CoA <-> Coenzyme A + S-Succinyldihydrolipoamide
3. Pyruvate + ATP + Hydrogencarbonate <-> ADP + Phosphate + Oxaloacetate
   pyruvate carboxylase (EC 6.4.1.1): Bacillus thermodenitrificans pycA (Q05FZ3); Homo sapiens PC (P11498); Mustela vison; Saccharomyces cerevisiae PYC1 (P11154)
   activators (+): Acetyl-CoA; K+
   cofactors: Mg2+
4. NAD+ + L-Malate <-> NADH + H+ + Oxaloacetate
   malate dehydrogenase (EC 1.1.1.37): Aquaspirillum arcticum mdh (Q9ZF99); Bos taurus MDH2 (Q32LG3); Comamonas testosteroni; Corynebacterium glutamicum mdh (Q8NN33); Cryptococcus neoformans; Echinococcus granulosus; Escherichia coli mdh (P61889); Helicobacter pylori; Homo sapiens MDH1 (P40925); Methanocaldococcus jannaschii comC (Q58820), mdh (Q60176); Methanospirillum hungatei Mhun_1155 (Q2FPC3); Methanothermobacter thermautotrophicus; Methanothermus fervidus mdh (P16142); Mycobacterium bovis mdh (A1KI28); Mycobacterium tuberculosis mdh (P9WK13); Pisum sativum; Plasmodium falciparum Q6VVP7; Saccharomyces cerevisiae MDH2 (P22133); Schistosoma mansoni P37227; Sphyraena idiastes cMDH-S (Q90YZ9); Spinacia oleracea; Sus scrofa MDH2 (P00346), MDH1 (P11708); Talaromyces emersonii mdh1 (Q8TG27), mdh1 (Q8X1C8); Thermosulfidibacter takaii mdh (A0A0S3QTC6); Thermus thermophilus mdh (P10584); Triticum aestivum Q6XEB8; Zea mays
   malate dehydrogenase (NADP+) (EC 1.1.1.82): Escherichia coli; Zea mays P15719
   malate dehydrogenase [NAD(P)+] (EC 1.1.1.299): Methanothermobacter thermautotrophicus mdh (D9PVI7)
   L-lactate dehydrogenase (EC 1.1.1.27): Geobacillus stearothermophilus; Homo sapiens
   inhibitors (-): 2-Oxoglutarate; ADP; Gossypol; Heparin; Hycanthone; Malate
5. NAD+ + L-Malate <-> Pyruvate + NADH + H+ + CO2
   malate dehydrogenase (oxaloacetate-decarboxylating) (EC 1.1.1.38): Ascaris suum P27443; Escherichia coli maeA (P26616); Homo sapiens ME2 (P23368)
   malate dehydrogenase (decarboxylating) (EC 1.1.1.39): Ascaris suum; Homo sapiens ME2 (P23368); Lactobacillus plantarum; Lipomyces starkeyi; Pisum sativum; Solanum tuberosum P37221, P37225; Zea mays
   malate dehydrogenase (oxaloacetate-decarboxylating) (NADP+) (EC 1.1.1.40): Arabidopsis thaliana NADP-ME1 (O82191), NADP-ME4 (Q9CA83), NADP-ME2 (Q9LYG3), NADP-ME3 (Q9XGZ0); Homo sapiens ME1 (P48163), ME3 (Q16798); Sulfolobus solfataricus; Zea mays MOD1 (P16243)
   activators (+): Coenzyme A; Fumarate; Mg2+; Mn2+
   inhibitors (-): ATP
   cofactors: Mg2+; Mn2+; MnCl2
6. NADP+ + L-Malate <-> Pyruvate + H+ + NADPH + CO2
   malate dehydrogenase (oxaloacetate-decarboxylating) (NADP+) (EC 1.1.1.40): Amaranthus retroflexus; Amaranthus tricolor; Anas platyrhynchos ME1 (P28227); Arabidopsis thaliana NADP-ME1 (O82191), NADP-ME4 (Q9CA83), NADP-ME2 (Q9LYG3), NADP-ME3 (Q9XGZ0); Columba livia ME1 (P40927); Digitaria sanguinalis; Eleusine indica; Escherichia coli maeB (P76558); Homo sapiens ME2 (P23368), ME1 (P48163), ME3 (Q16798); Miscanthus sinensis; Nicotiana tabacum; Oryza sativa ME6 (P43279); Portulaca oleracea; Rattus norvegicus Me2 (D3ZJH9); Ricinus communis; Saccharum officinarum; Sedum spectabile; Setaria viridis; Sorghum bicolor; Sulfolobus solfataricus; Zea mays MOD1 (P16243)
   malate dehydrogenase (oxaloacetate-decarboxylating) (EC 1.1.1.38): Escherichia coli maeA (P26616); Homo sapiens ME2 (P23368)
   malate dehydrogenase (decarboxylating) (EC 1.1.1.39): Homo sapiens; Lipomyces starkeyi; Solanum tuberosum P37221, P37225
   isocitrate dehydrogenase (NADP+) (EC 1.1.1.42): Escherichia coli icd (P08200)
   activators (+): Fumarate; Mg2+; Mn2+
   inhibitors (-): 2-Oxoglutarate; AMP; ATP; Adenosine 2'-phosphate; Ba2+; Be2+; Ca2+; Cd2+; Co2+; Cu2+; Hg2+; Ni2+; Oxaloacetate; Strontium; Zn2+
   cofactors: Ammonium sulfate; Cd2+; Co2+; Mg2+; Mn2+
7. L-Malate <-> H2O + Fumarate
   fumarate hydratase (EC 4.2.1.2): Arabidopsis thaliana FUM1 (P93033), FUM2 (Q9FI53); Corynebacterium glutamicum fumC (Q8NRN8); Escherichia coli fumC (P05042), fumA (P0AC33), fumB (P14407), fumC (Q8FHA7), fumC (Q8X769); Helicobacter pylori; Homo sapiens FH (P07954); Mycobacterium bovis; Mycobacterium smegmatis; Mycobacterium tuberculosis fumC (P9WN93); Penicillium chrysogenum; Pisum sativum; Rattus norvegicus Fh (P14408); Saccharomyces cerevisiae FUM1 (P08417); Sus scrofa FH (P10173); Thermus thermophilus
   activators (+): Asparagine; Glucose 6-phosphate; Glutamine; Oxaloacetate; Pyruvate
   inhibitors (-): 2-Oxoglutarate; ADP; ATP; Acetyl-CoA; Citrate; Coenzyme A; D-Malate; D-Tartrate; GDP; GTP; Glucose 6-phosphate; Oxaloacetate; Phosphate; Phosphoenolpyruvate; Pyromellitate; Pyruvate; S-2,3-dicarboxyaziridine; Succinate; meso-Tartrate
   cofactors: [4Fe-4S] cluster
8. L-Malate + Acceptor <-> Oxaloacetate + Reduced acceptor
9. Succinate + Acceptor <-> Fumarate + Reduced acceptor
   succinate dehydrogenase (ubiquinone) (EC 1.3.5.1): Ascaris suum SDHB (O44074), SDHD1 (P92507), SDHD2 (Q8WSR2), SDHA2 (Q8WSR3); Bos taurus; Neurospora crassa; Rattus norvegicus; Shewanella frigidimarina fccA (P0C278), fccA (Q07WU7)
   fumarate reductase (menaquinone) (EC 1.3.5.4): Escherichia coli; Helicobacter pylori; Mycobacterium bovis; Mycobacterium smegmatis; Mycobacterium tuberculosis
   activators (+): Fumarate; Malonate
   inhibitors (-): Malonate; Oxaloacetate
10. Succinate + Ubiquinone <-> Fumarate + Ubiquinol
   succinate dehydrogenase (ubiquinone) (EC 1.3.5.1): Escherichia coli Q1REK2
   inhibitors (-): Malonate; Oxaloacetate
11. Citrate <-> Acetate + Oxaloacetate
12. Acetyl-CoA + Citrate <-> Acetate + (3S)-Citryl-CoA
13. ATP + Coenzyme A + Citrate <-> ADP + Phosphate + (3S)-Citryl-CoA
14. ATP + Coenzyme A + Citrate <-> ADP + Phosphate + Acetyl-CoA + Oxaloacetate
   ATP citrate synthase (EC 2.3.3.8): Homo sapiens
15. Coenzyme A + Citrate <-> H2O + Acetyl-CoA + Oxaloacetate
   homocitrate synthase (EC 2.3.3.14): Azotobacter vinelandii nifV (P05342); Saccharomyces cerevisiae LYS20 (P48570), LYS21 (Q12122)
   citrate (Si)-synthase (EC 2.3.3.1): Bos taurus CS (Q29RK1); Escherichia coli gltA (P0ABH7); Gallus gallus CS (P23007); Rattus norvegicus Cs (Q8VHF5); Saccharomyces cerevisiae CIT1 (P00890), CIT3 (P43635); Sus scrofa CS (P00889); Talaromyces trachyspermus; Teladorsagia circumcincta; Thermus thermophilus lys20 (O87198)
   citrate synthase (unknown stereospecificity) (EC 2.3.3.16): Acinetobacter calcoaceticus (subsp. anitratus) gltA (P20902); Arthrobacter sp. gltA (O34002); Azotobacter vinelandii; Bacillus subtilis citZ (P39120); Escherichia coli gltA (P0ABH7); Halobacterium volcanii citZ (D4GS06); Helicobacter pylori; Mycobacterium bovis; Mycobacterium smegmatis; Mycobacterium tuberculosis; Thermosulfidibacter takaii gltA (A0A0S3QTD0)
   citrate (Re)-synthase (EC 2.3.3.3): Clostridium kluyveri CKL_0973 (A5N6T4); Dehalococcoides mccartyi cbdbA1708 (P0DO96)
   activators (+): AMP; K+; KCl
   inhibitors (-): 2-Oxoglutarate; ADP; AMP; ATP; NADH; Propanoyl-CoA; Succinyl-CoA; p-Chloromercuribenzoate
   cofactors: Mn2+
16. Citrate <-> H2O + cis-Aconitate
   aconitate hydratase (EC 4.2.1.3): Bacillus cereus; Bos taurus; Escherichia coli acnA (P25516), acnB (P36683); Helicobacter pylori; Rattus norvegicus Aco1 (Q63270), Aco2 (Q9ER34); Sulfolobus acidocaldarius aceA (Q4J6V4), acnA (Q4J9H0); Trypanosoma brucei brucei ACO (Q9NJQ8)
   inhibitors (-): Fluorocitrate; Tricarballylate; trans-Aconitate
   cofactors: [4Fe-4S] cluster
17. Citrate <-> Isocitrate
   aconitate hydratase (EC 4.2.1.3): Rattus norvegicus; Sulfolobus acidocaldarius aceA (Q4J6V4), acnA (Q4J9H0); Teladorsagia circumcincta
18. CO2 + Succinyl-CoA + Reduced ferredoxin <-> Coenzyme A + 2-Oxoglutarate + Oxidized ferredoxin
19. ITP + Oxaloacetate <-> Phosphoenolpyruvate + CO2 + IDP
   phosphoenolpyruvate carboxykinase (GTP) (EC 4.1.1.32): Ascaris suum PEPCK (Q05893); Cavia porcellus; Gallus gallus PCK1 (P05153), PCK2 (P21642); Mus musculus Pck1 (Q9Z2V4); Mycobacterium smegmatis pckG (Q9AGJ6); Ovis aries; Rana catesbeiana; Rattus norvegicus Pck1 (P07379); Sus scrofa
   phosphoenolpyruvate carboxykinase (ATP) (EC 4.1.1.49): Saccharomyces cerevisiae
   activators (+): 1,4-Dithiothreitol; Cd2+; Co2+; Fe2+; Mg2+; Mn2+; Zn2+
   inhibitors (-): (E)-Phosphoenol-2-ketobutyrate; (Z)-3-Bromo-phosphoenolpyruvate; (Z)-Phosphoenol-2-ketobutyrate; 2-Oxoglutarate; 2-Phosphoglycolate; D-Phospholactate; L-Phospholactate; Oxalate; alpha-(Dihydroxyphosphinylmethyl)acrylate
   cofactors: Co2+; Mg2+; Mn2+
20. Coenzyme A + ITP + Succinate <-> Phosphate + IDP + Succinyl-CoA
21. CO2 + 2-(alpha-Hydroxyethyl)thiamine diphosphate <-> Pyruvate + Thiamine diphosphate
   pyruvate dehydrogenase (acetyl-transferring) (EC 1.2.4.1): Escherichia coli aceE (P0AFG8); Geobacillus stearothermophilus pdhA (P21873), pdhB (P21874); Homo sapiens PDHA1 (P08559), PDHB (P11177); Rattus norvegicus PDHB (P11177), Pdha2 (Q06437)
22. Lipoamide + 3-Carboxy-1-hydroxypropyl-ThPP <-> Thiamine diphosphate + S-Succinyldihydrolipoamide
23. GTP + Oxaloacetate <-> Phosphoenolpyruvate + CO2 + GDP
   phosphoenolpyruvate carboxykinase (GTP) (EC 4.1.1.32): Ascaris suum PEPCK (Q05893); Cavia porcellus; Gallus gallus PCK2 (P21642); Homo sapiens PCK1 (P35558); Mustela vison; Mycobacterium smegmatis pckG (Q9AGJ6); Rana catesbeiana; Rattus norvegicus Pck1 (P07379); Squalus acanthias; Sus scrofa
   phosphoenolpyruvate carboxykinase (ATP) (EC 4.1.1.49): Saccharomyces cerevisiae PCK1 (P10963)
   activators (+): 1,4-Dithiothreitol; Co2+; Fe2+; Mn2+; Urea; Zn2+
   inhibitors (-): Inosine-1-oxide 5'-diphosphate; K+; Na+
   cofactors: Co2+; Mg2+; Mn2+
24. ATP + Oxaloacetate <-> Phosphoenolpyruvate + ADP + CO2
   phosphoenolpyruvate carboxykinase (ATP) (EC 4.1.1.49): Anaerobiospirillum succiniciproducens pckA (O09460); Escherichia coli pckA (P22259); Saccharomyces cerevisiae PCK1 (P10963); Trypanosoma cruzi PEPCK (P51058)
   activators (+): Ca2+
   inhibitors (-): 3-Mercaptopicolinic acid
   cofactors: Mg2+; Mn2+
25. Acetate + Succinyl-CoA <-> Acetyl-CoA + Succinate
   succinyl-CoA:acetate CoA-transferase (EC 2.8.3.18): Acetobacter aceti B3EY95
26. (3S)-Citryl-CoA <-> Acetyl-CoA + Oxaloacetate
27. NADP+ + Isocitrate <-> H+ + NADPH + Oxalosuccinate
   isocitrate dehydrogenase (NADP+) (EC 1.1.1.42): Escherichia coli icd (P08200); Mycobacterium bovis icd (P65098); Mycobacterium smegmatis; Mycobacterium tuberculosis icd-1 (P9WKL1)
   cofactors: Mg2+
28. NADP+ + Isocitrate <-> H+ + NADPH + CO2 + 2-Oxoglutarate
   isocitrate dehydrogenase (NADP+) (EC 1.1.1.42): Acidithiobacillus thiooxidans; Archaeoglobus fulgidus icd (O29610), icd (P08200); Bacillus subtilis icd (P39126); Bifidobacterium longum; Bos taurus IDH1 (Q9XSG3); Escherichia coli icd (O29610), icd (P08200); Halobacterium volcanii icd (D4GU92); Homo sapiens IDH1 (O75874), IDH2 (P48735); Mycobacterium tuberculosis; Oryctolagus cuniculus IDH1 (G1SI20); Pisum sativum Q6R6M7; Plasmodium falciparum PF3D7_1345700 (Q8I6T2); Rattus norvegicus Idh2 (P56574); Rattus rattus Idh1 (P41562), Idh2 (P56574); Rhodomicrobium vannielii Rvan_1989 (E3I1D3); Saccharomyces cerevisiae IDP1 (P21954), IDP2 (P41939); Streptococcus suis; Streptomyces lividans; Sulfolobus solfataricus; Sus scrofa IDH2 (P33198); Teladorsagia circumcincta; Yarrowia lipolytica YALI0_F04095g (Q6C2Y4); Zea mays
   activators (+): Fab ID7; L-Aspartate; L-Glutamate; L-Glutamine; Magnesium chloride; Mg2+; Mn2+
   inhibitors (-): ATP; Adenosine 2',5'-bisphosphate; Ca2+; Citrate; Fab ID7; Fumarate; L-Glutamine; NAD+; NADH; Oxaloacetate; Reduced glutathione; Succinate; Tricarballylate; cis-Aconitate; trans-Aconitate
   cofactors: Cd2+; Co2+; Mg2+; Mn2+; Zn2+
29. NAD+ + Isocitrate <-> NADH + H+ + CO2 + 2-Oxoglutarate
   isocitrate dehydrogenase (NAD+) (EC 1.1.1.41): Acetobacter peroxydans; Acrididae; Bifidobacterium longum; Bos taurus IDH3B (O77784), IDH3A (P41563), IDH3G (Q58CP0); Brassica napus; Columba sp.; Escherichia coli; Homo sapiens IDH3B (O43837), IDH3A (P50213), IDH3G (P51553); Hydrogenobacter thermophilus; Lucilia sericata; Oncorhynchus mykiss; Phycomyces blakesleeanus; Pisum sativum; Rattus norvegicus Idh3g (P41565), Idh3B (Q68FX0), Idh3a (Q99NA5); Rhodomicrobium vannielii Rvan_1989 (E3I1D3); Solanum tuberosum; Streptococcus suis; Sus scrofa IDH3G (P41566), IDH3A (P56471), IDH3B (P56472); Teladorsagia circumcincta; Xenopus laevis
   isocitrate dehydrogenase (NADP+) (EC 1.1.1.42): Acidithiobacillus thiooxidans; Escherichia coli icd (P08200); Streptomyces lividans; Sulfolobus solfataricus; Thermus thermophilus
   homoisocitrate dehydrogenase (EC 1.1.1.87): Thermus thermophilus
   activators (+): 2',3'-dideoxy-ADP; 2'-O-methyl-ADP; 2-NH2-ADP; 3',5'-Cyclic AMP; 3'-deoxy-ADP; 7-Deazaadenosine 5'-diphosphate; ADP; ADP-alpha-S; ADP-amide; ADP-beta-S; AMP; AMP-PNP; ATP; Ca2+; Citrate; D-ara-ADP; Tricarballylate; dADP
   inhibitors (-): ATP; Adenylyl imidodiphosphate; Formycin 5'-diphosphate; NADH; NADPH; Oxaloacetate; Sulfate; alpha-ADP
   cofactors: Cd2+; Mg2+; Mn2+; Na+
30. Isocitrate <-> H2O + cis-Aconitate
   aconitate hydratase (EC 4.2.1.3): Bacillus cereus; Escherichia coli acnA (P25516), acnB (P36683); Mycobacterium bovis; Mycobacterium smegmatis acnA (A0QX20); Mycobacterium tuberculosis; Trypanosoma brucei brucei ACO (Q9NJQ8)
   cofactors: [4Fe-4S] cluster
31. Thiamine diphosphate + 2-Oxoglutarate <-> CO2 + 3-Carboxy-1-hydroxypropyl-ThPP
   oxoglutarate dehydrogenase (succinyl-transferring) (EC 1.2.4.2): Homo sapiens
32. H2O + Succinyl-CoA <-> Coenzyme A + Succinate
   palmitoyl-CoA hydrolase (EC 3.1.2.2): Homo sapiens THEM4 (Q5T1C6), ACOT4 (Q8N9L9)
   succinate---CoA ligase (GDP-forming) (EC 6.2.1.4): Sus scrofa
33. Coenzyme A + GTP + Succinate <-> Phosphate + GDP + Succinyl-CoA
   succinate---CoA ligase (GDP-forming) (EC 6.2.1.4): Columba livia SUCLG1 (Q9YGD2), SUCLG2 (Q9YI36); Sus scrofa
34. ATP + Coenzyme A + Succinate <-> ADP + Phosphate + Succinyl-CoA
   succinate---CoA ligase (ADP-forming) (EC 6.2.1.5): Columba livia SUCLG1 (Q9YGD2), SUCLA2 (Q9YI37); Escherichia coli; Mycobacterium bovis; Mycobacterium smegmatis; Mycobacterium tuberculosis
35. Oxalosuccinate <-> CO2 + 2-Oxoglutarate
   isocitrate dehydrogenase (NADP+) (EC 1.1.1.42): Escherichia coli icd (P08200)

Pathway: Citrate cycle (TCA cycle) (SABIO-RK).
Class: Carbohydrate Metabolism